The Putative Sulfate Transporter (CysZ) Family (TC 9.B.7)

Transporter Classification Database family. Class 9: Incompletely Characterized Transport Systems; subclass 9.B: Putative transport proteins. 2 transport systems.

9.B.7.1.1  Putative sulfate transporter, CysZ Bacteria CysZ of E. coli (POA6J3)

9.B.7.2.1  Putative sulfate uptake transporter of 5 TMSs, YAL018c Fungi YAL018c of Saccharomyces cerevisiae (P31379)